2-(2,3-dicarboxycyclopropyl)glycine
Rattus norvegicus, Comparative Toxicogenomics Database, MeSH C082313

2-(2,3-dicarboxycyclopropyl)glycine results in increased activity of protein:
- Grm3 (PMID 17179862)

2-(2,3-dicarboxycyclopropyl)glycine results in increased expression of mRNA:
- Penk (PMID 12373537)

Interactions in context:
- 2-(2,3-dicarboxycyclopropyl)glycine inhibits the reaction [1-Methyl-4-phenylpyridinium results in increased expression of NOS2 protein] (PMID 15686497)
- 2-(2,3-dicarboxycyclopropyl)glycine promotes the reaction [Haloperidol results in increased expression of PENK mRNA] (PMID 12373537)

Effects on cell and tissue processes:
- 2-(2,3-dicarboxycyclopropyl)glycine results in decreased excitatory postsynaptic potential, in Spinal Cord, Posterior Horn Cells (PMID 11008177)
